Causal activity model. Organism: Homo sapiens.

1. receptor ligand activity, enabled by LGALS1 [direct assay: PMID 24752896]
   occurs in: plasma membrane (part of dendritic cell) [PMID 28992109]
   part of: negative regulation of T-helper 17 cell lineage commitment [PMID 24752896]
   directly positively regulates (+) step 2 (CD69 transmembrane signaling receptor activity) [direct assay: PMID 24752896]

2. transmembrane signaling receptor activity, enabled by CD69 [direct assay: PMID 24752896]
   input: JAK3 [PMID 20696842]
   occurs in: plasma membrane (part of T cell) [PMID 8340758]
   part of: negative regulation of T-helper 17 cell lineage commitment [PMID 24752896]
   directly positively regulates (+) step 3 (JAK3 protein tyrosine kinase activity) [direct assay: PMID 24752896]

3. protein tyrosine kinase activity, enabled by JAK3 [direct assay: PMID 18829468]
   occurs in: extrinsic component of cytoplasmic side of plasma membrane (part of T cell) [PMID 7568001]
   part of: negative regulation of T-helper 17 cell lineage commitment [PMID 20696842]
   directly positively regulates (+) step 4 (STAT5A DNA-binding transcription factor activity) [direct assay: PMID 18829468]

4. DNA-binding transcription factor activity, enabled by STAT5A [direct assay: PMID 10919676]
   occurs in: nucleus (part of T cell) [PMID 9516478]
   part of: negative regulation of T-helper 17 cell lineage commitment [PMID 20696842]

Gene products: CD69, JAK3, LGALS1, STAT5A

Model: LGALS1-CD69 pair involved in negative regulation of T-helper 17 cell lineage (Human)